Ca10, Ca11, Nrxn1 mouse PMID:28154140
GO-CAM causal activity model. Organism: Mus musculus.
Gene products: Ca10, Ca11, Nrxn1

Activities in causal order:
1. activity of Ca10 [PMID 28154140]
   occurs in: brain [PMID 28154140]
2. activity of Ca11 [PMID 28154140]
   occurs in: brain [PMID 28154140]
3. activity of Ca10 [PMID 28154140]
   is causally upstream of or within step 4 (gene expression) [PMID 28154140]
4. gene expression
   occurs in: cell surface [PMID 28154140]
   neurexins
5. activity of Ca10 [PMID 28154140]
   occurs in: synapse [PMID 28154140]
6. activity of Ca10 [PMID 28154140]
   is causally upstream of or within step 7 (protein processing) [PMID 28154140]
7. protein processing
   neurexins
8. neurexin family protein binding, enabled by Ca10 [PMID 28154140]
9. neurexin family protein binding, enabled by Ca11 [PMID 28154140]
10. protein binding, enabled by Nrxn1 [PMID 28154140]